# BCHE-KRT16 complex

Organism: Homo sapiens
Source: CORUM
Cell line: human blood serum
Purification: coimmunoprecipitation; mass spectrometry studies of complexes; pull down; western blot
Reference: PMID 34639003

Butyrylcholinesterase (BChE), an enzyme existing mainly as a glycosylated soluble tetramer, plays an important role in the metabolism of many drugs. Binding studies revealed that BChE interacts with a number of proteins in the human serum. Pull-down studies showed that probably all detected keratin and the immune system proteins bind non-specifically, while proteins, i.e., ApoA-I, clusterin, vitronectin, and serum albumin, seem to bind more specifically to BChE protein.

Subunits (2):
- BCHE (butyrylcholinesterase): Cholinesterase
- KRT16 (keratin 16): Keratin, type I cytoskeletal 16

Functions: cholinesterase activity
Drugs: Tacrine was withdrawn from the market in 2013 due to its hepatotoxicity (PMID: 31311169).
